ZRANB1 (zinc finger, RAN-binding domain containing 1)
Signalling relations curated in SPIKE. Organism: Homo sapiens.

Interacts with: TRAF6 (Y2H) [PMID 11463333, 17145710]